OPN4: pathway-derived functional interactions
Reactome functional interaction network. Organism: Homo sapiens.

OPN4 is acted on by [catalysis, shared input] CYSLTR1, CYSLTR2.
OPN4 is functionally linked, without direction, to [same complex, shared input] GNA11, GNA14, GNA15, GNAQ, GNB1, GNG2.